Pathway: 7,8-dihydroneopterin triphosphate biosynthesis
Organism: Deinococcus radiodurans (strain ATCC 13939 / DSM 20539 / JCM 16871 / CCUG 27074 / LMG 4051 / NBRC 15346 / NCIMB 9279 / VKM B-1422 / R1)

Class: Cofactor biosynthesis

Sub-pathway: 7,8-dihydroneopterin triphosphate from GTP
Step 1 of 1: GTP cyclohydrolase 1, gene folE (DR_0036), UniProt Q9RYB4, EC 3.5.4.16
  GTP + H2O = 7,8-dihydroneopterin 3'-triphosphate + formate + H(+) [RHEA:17473]
